Organism: Salmonella arizonae (strain ATCC BAA-731 / CDC346-86 / RSK2980)

Member: Elongation factor P, gene efp (SARI_03298), UniProt A9MFR5
  Location: Cytoplasm
  Function: Involved in peptide bond synthesis. Alleviates ribosome stalling that occurs when 3 or more consecutive Pro residues or the sequence PPG is present in a protein, possibly by augmenting the peptidyl transferase activity of the ribosome. Modification of Lys-34 is required for alleviation.
  Evidence for the pathway: by sequence model
Member: Elongation factor protein EfpL, gene efpL (SARI_00676), UniProt A9MK40
  Location: Cytoplasm
  Function: Involved in peptide bond synthesis. Alleviates ribosome stalling at di-proline-containing sequences; in rare cases stalled nascent peptides lacking di-Pro can also be rescued.
  Evidence for the pathway: by sequence model

Pathway: polypeptide chain elongation (protein biosynthesis) in Salmonella arizonae (strain ATCC BAA-731 / CDC346-86 / RSK2980).
